ABCD2: pathway-derived functional interactions
Reactome functional interaction network. Organism: Homo sapiens.

ABCD2 is acted on by [expression control] TFAP2A.
ABCD2 is functionally linked, without direction, to [same complex, shared input] PEX19, PEX3.
ABCD2 is functionally linked, without direction, to [same complex] ABCD1, ABCD3.